FOXI2 (Homo sapiens): relations recorded in Comparative Toxicogenomics Database

FOXI2 is affected by 17beta-estradiol [PMID 22574217]; 2-palmitoylglycerol [PMID 37199045]; 5-aza-2'-deoxycytidine [PMID 23300844]; Arsenic [PMID 25304211]; Resveratrol [PMID 23557933]; aflatoxin B1 [PMID 27153756]; amosite asbestos [PMID 29626692]; arsenite(3-) [PMID 23974009]; benzo[a]pyrene [PMID 27901495]; cisplatin [PMID 23300844]; crocidolite asbestos [PMID 29626692]; ethylparaben [PMID 37690743].